7-cyano-7-deazaguanine biosynthesis in Campylobacter jejuni subsp. jejuni serotype O:2 (strain ATCC 700819 / NCTC 11168)

Class: Purine metabolism

Member: 7-cyano-7-deazaguanine synthase, gene queC (Cj0016), UniProt P0C634, EC 6.3.4.20
  7-carboxy-7-carbaguanine + NH4(+) + 2 ATP => 7-cyano-7-carbaguanine + 2 AMP + 2 diphosphate + 2 H(+) [RHEA:27982]
  7-carboxy-7-carbaguanine + ATP + H(+) => 7-carboxyadenylyl-7-carbaguanine + diphosphate [RHEA:85175]
  7-carboxyadenylyl-7-carbaguanine + NH4(+) => 7-amido-7-carbaguanine + AMP + 2 H(+) [RHEA:85179]
  7-amido-7-carbaguanine + ATP => 7-iminomethyladenylyl-7-carbaguanine + diphosphate [RHEA:85183]
  7-iminomethyladenylyl-7-carbaguanine => 7-cyano-7-carbaguanine + AMP + H(+) [RHEA:85187]
  Cofactors: Zn(2+)
  Function: Catalyzes the ATP-dependent conversion of 7-carboxy-7-deazaguanine (CDG) to 7-cyano-7-deazaguanine (preQ(0)).
  Evidence for the pathway: by sequence model
Member: 7-carboxy-7-deazaguanine synthase, gene queE (Cj0160c), UniProt Q0PBX7, EC 4.3.99.3
  6-carboxy-5,6,7,8-tetrahydropterin + H(+) = 7-carboxy-7-carbaguanine + NH4(+) [RHEA:27974]
  Cofactors: [4Fe-4S] cluster, S-adenosyl-L-methionine, Mg(2+)
  Evidence for the pathway: by sequence model
